superpathway of CDP-glucose-derived O-antigen building blocks biosynthesis

Organisms with evidence: Yersinia pseudotuberculosis, Yersinia enterocolitica (type O:8), Salmonella enterica subsp. enterica serovar Typhi, Salmonella enterica subsp. enterica serovar Typhimurium
Source: MetaCyc
The source copy stores no step order; order and directions below are inferred from shared metabolites.

Steps:
1. H+ + α-D-glucopyranose 1-phosphate + CTP <=> CDP-α-D-glucose + diphosphate (EC 2.7.7.33; 2.7.7.33-RXN)
   enzyme: α-D-glucose-1-phosphate cytidylyltransferase [Yersinia pseudotuberculosis], encoded by ascA (Q57430); activated by Mg2+ (allosteric), Mn2+ (allosteric), Co2+ (allosteric)
   enzyme: alpha-D-glucose-1-phosphate cytidylyltransferase [Yersinia enterocolitica (type O:8)], encoded by ddhA (Q56860)
2. CDP-α-D-glucose => H2O + CDP-4-dehydro-6-deoxy-α-D-glucose (EC 4.2.1.45; CDP-GLUCOSE-46-DEHYDRATASE-RXN)
   enzyme: CDP-D-glucose-4,6-dehydratase [Yersinia pseudotuberculosis], encoded by ascB (Q57329); cofactors: NAD+
   enzyme: CDP-D-glucose-4,6-dehydratase [Yersinia enterocolitica (type O:8)], encoded by ddhB (A1JNA2)
3. CDP-4-dehydro-6-deoxy-α-D-glucose + NAD(P)H + H+ => CDP-4-dehydro-3,6-dideoxy-α-D-glucose + NAD(P)+ + H2O (EC 1.17.1.1; 1.17.1.1-RXN)
   enzyme: CDP-4-dehydro-6-deoxyglucose reductase [Yersinia pseudotuberculosis], encoded by ascC (Q57174) + ascD (YPTB0998); cofactors: a [2Fe-2S] iron-sulfur cluster, FAD, pyridoxamine 5'-phosphate
4. CDP-4-dehydro-3,6-dideoxy-α-D-glucose <=> CDP-3,6-dideoxy-D-glycero-4-hexulose (EC 5.1.3.M5; RXN-9188)
   enzyme: CDP-3, 6-dideoxy-D-glycero-D-glycero-4-hexulose-5-epimerase [Yersinia pseudotuberculosis], encoded by ascE (Q57502)
5. CDP-3,6-dideoxy-D-glycero-4-hexulose + NAD(P)H + H+ => CDP-ascarylose + NAD(P)+ (EC 1.1.1.M47; RXN-9161)
   enzyme: CDP-3, 6-dideoxy-D-glycero-L-glycero-4-hexulose-4-reductase [Yersinia pseudotuberculosis], encoded by ascF (Q57103)
6. CDP-4-dehydro-3,6-dideoxy-α-D-glucose + NADPH + H+ => CDP-α-D-paratose + NADP+ (EC 1.1.1.342; RXN-9159)
   enzyme: CDP-paratose synthase [Salmonella enterica], encoded by rfbS (STY2299)
   follows step 3
7. CDP-α-D-paratose => CDP-α-tyvelose (EC 5.1.3.10; RXN-9160)
   enzyme: CDP-paratose 2-epimerase [Salmonella enterica], encoded by rfbE (STY2298)
8. CDP-4-dehydro-3,6-dideoxy-α-D-glucose + NADPH + H+ => CDP-α-abequose + NADP+ (EC 1.1.1.341; RXN-9158)
   enzyme: CDP-abequose synthase [Salmonella enterica], encoded by rfbJ (STM2089)
   follows step 3

Genes (11): ascA, ddhA, ascB, ddhB, ascC, ascD, ascE, ascF, rfbS, rfbE, rfbJ

Identifier: PWY-5823
Synonyms: superpathway of CDP-3,6-dideoxyhexose biosynthesis
Pathway class: CDP-sugar Biosynthesis
Sub-pathways: CDP-ascarylose biosynthesis; CDP-4-dehydro-3,6-dideoxy-D-glucose biosynthesis; CDP-tyvelose biosynthesis
Expected taxonomic range: Enterobacterales
